ROOT_CAP
Arabidopsis thaliana, PlantGSEA

PO:0020123 root cap

Collection: other

Genes (17):
- AGL17 (AGAMOUS-like 17)
- UGE2 (UDP-D-glucose/UDP-D-galactose 4-epimerase 2)
- MYB77 (myb domain protein 77)
- ANNAT1 (annexin 1)
- TIP2 (tonoplast intrinsic protein 2)
- BOR1 (HCO3- transporter family)
- Tudor2 (TUDOR-SN protein 2)
- Tudor1 (TUDOR-SN protein 1)
- ACT12 (actin-12)
- AO1
- SHN3 (Integrase-type DNA-binding superfamily protein)
- UGE1 (UDP-D-glucose/UDP-D-galactose 4-epimerase 1)
- ABCB4 (ATP binding cassette subfamily B4)
- QQS (qua-quine starch)
- ABCI17 (non-intrinsic ABC protein 3)
- SULTR2;1 (slufate transporter 2;1)
- CKX2 (cytokinin oxidase 2)
